Curated chemical-gene interactions, Comparative Toxicogenomics Database
Organism: Homo sapiens

Interactions in context:
- AKR1B1 protein results in increased reduction of the compound (PMID 21329684, 9890881)
- AKR1B1 protein results in increased reduction of the compound metabolite (PMID 21329684)
- AKR1B10 protein results in increased reduction of the compound (PMID 21329684)
- AKR1B10 protein results in increased reduction of the compound metabolite (PMID 21329684)
- NXN gene SNP affects the susceptibility to the compound (PMID 25622337)

Compound: 2,4-hexadienal (MeSH C079389)
